Isolated Growth Hormone Deficiency, Type IB
Organism: Homo sapiens
Source: DisGeNet, disease

Members (2):
1. GH1, GHRHR